# antitoxin CptB
KEGG ortholog K09159
Symbol: cptB

[Functional classification]
KEGG Orthology (KO) > Brite Hierarchies > Protein families: signaling and cellular processes > Prokaryotic defense system
Prokaryotic defense system > Toxin-antitoxin system (TA system) > Type IV TA system > CptA-CptB

[Genes in model organisms]
Escherichia coli K-12 MG1655: sdhE
Pseudomonas aeruginosa PAO1: PA0760

[Cross-references]
COG: COG2938

[References]
Masuda H et al. A novel membrane-bound toxin for cell division, CptA (YgfX), inhibits polymerization of cytoskeleton proteins, FtsZ and MreB, in Escherichia coli. FEMS Microbiol Lett 328:174-81 (2012) doi:10.1111/j.1574-6968.2012.02496.x
McNeil MB et al. The succinate dehydrogenase assembly factor, SdhE, is required for the flavinylation and activation of fumarate reductase in bacteria. FEBS Lett 588:414-21 (2014) doi:10.1016/j.febslet.2013.12.019
